Subunit: CRBN
Organism: Homo sapiens

Complexes listed under this subunit:
1. TUSC3, CRBN [PDB; PDB:4m91]
2. IKZF1 x2, CRBN x2 [PDB; PDB:8rqc]
3. CRBN, SALL4 [PDB; PDB:7bqu, PDB:7bqv]
4. CRBN x4, IKZF2 x4 [PDB; PDB:9o91, PDB:9dom]
5. CRBN x6 [PDB; PDB:9cuo, PDB:9ods, PDB:9gao, PDB:9odr]